NOS3: innate immunity interactions
Curated in InnateDB. Organism: Homo sapiens.

ATP2B2 interacts with NOS3 (physical association). coimmunoprecipitation, endothelial cell, umbilical vein endothelial cell line, PMID 20211863
CALM1 interacts with NOS3 (physical association). comigration in non denaturing gel electrophoresis, PMID 19358819; affinity chromatography technology, PMID 20705923; affinity chromatography technology, PMID 11397791
Complex of 3 interactors (physical association). anti bait coimmunoprecipitation, epithelial cell, pulmonary artery, PMID 22842492
NOS3 interacts with ACTN2 (physical association). two hybrid, PMID 18180332
NOS3 interacts with ACTN4 (physical association). two hybrid, PMID 18180332; coimmunoprecipitation, endothelial cell, saphenous vein endothelium, PMID 18180332
NOS3 interacts with ATP2B1 (physical association). coimmunoprecipitation, endothelial cell, umbilical vein endothelial cell line, PMID 20211863
NOS3 interacts with ATP2B4 (physical association). coimmunoprecipitation, endothelial cell, umbilical vein endothelial cell line, PMID 20211863